SBML model, repository sybila/biodivine-boolean-models: Guard Cell Abscisic Acid Signaling (part 1 of 2)

Publication: PMID 16968132

Plants both lose water and take in carbon dioxide through microscopic stomatal pores, each of which is regulated by a surrounding pair of guard cells. During drought, the plant hormone abscisic acid (ABA) inhibits stomatal opening and promotes stomatal closure, thereby promoting water conservation. Dozens of cellular components have been identified to function in ABA regulation of guard cell volume and thus of stomatal aperture, but a dynamic description is still not available for this complex process. Here we synthesize experimental results into a consistent guard cell signal transduction network for ABA-induced stomatal closure, and develop a dynamic model of this process. Our model captures the regulation of more than 40 identified network components, and accords well with previous experimental results at both the pathway and whole-cell physiological level. By simulating gene disruptions and pharmacological interventions we find that the network is robust against a significant fraction of possible perturbations. Our analysis reveals the novel predictions that the disruption of membrane depolarizability, anion efflux, actin cytoskeleton reorganization, cytosolic pH increase, the phosphatidic acid pathway, or K(+) efflux through slowly activating K(+) channels at the plasma membrane lead to the strongest reduction in ABA responsiveness. Initial experimental analysis assessing ABA-induced stomatal closure in the presence of cytosolic pH clamp imposed by the weak acid butyrate is consistent with model prediction. Simulations of stomatal response as derived from our model provide an efficient tool for the identification of candidate manipulations that have the best chance of conferring increased drought stress tolerance and for the prioritization of future wet bench analyses. Our method can be readily applied to other biological signaling networks to identify key regulatory components in systems where quantitative information is limited.

Compartments: extracellular; cytosol

Species
- GCR1 [extracellular]: symbol S_15; fixed. G-protein-coupled receptor 1 [Arabidopsis thaliana (thale cress)]
- ABH1 [extracellular]: symbol S_33; fixed. Nuclear cap-binding protein subunit 1 Part of a cap binding complex that binds the 5' mRNA cap.
- ERA1 [extracellular]: symbol S_40; fixed. Farnesyltransferase subunit beta [Arabidopsis thaliana (thale cress)]
- ABA [extracellular]: symbol S_43; fixed. Abscisic Acid Molecular Formula: C15
- cADPR [cytosol]: symbol S_1; initial 0; levels 0-1. Cyclic ADP-ribose PubChem ID: 123847
- PLC [cytosol]: symbol S_2; initial 0; levels 0-1. Phosphoinositide phospholipase C 1 [Arabidopsis thaliana (thale cress)] Uniprot ID: Q39032
- GPA1 [cytosol]: symbol S_3; initial 0; levels 0-1. Guanine nucleotide-binding protein alpha-1 subunit [Arabidopsis thaliana(thale cress)]
- Actin [cytosol]: symbol S_4; initial 0; levels 0-1. Actin (Homo sapiens) Uniprot ID: P60709 Gene Name: ACTB Gene ID: 60
- Malate [cytosol]: symbol S_5; initial 0; levels 0-1. Malate PubChem ID:
- RAC1 [cytosol]: symbol S_6; initial 0; levels 0-1. Ras-related C3 botulinum toxin substrate 1 (rho family, small GTP binding protein
- HTPase [cytosol]: symbol S_7; initial 0; levels 0-1. H(+)-ATPase 1 [Arabidopsis thaliana (thale cress)] UniProt ID: P20649
- NIA12 [cytosol]: symbol S_8; initial 0; levels 0-1. Represents nitrate reductase [1], either: Nitrate Reductase 1 (Arabidopsis thaliana) UniProt ID: P11832
- AGB1 [cytosol]: symbol S_9; initial 0; levels 0-1. Heterotrimeric G protein b component Also known as: Guanine nucleotide-binding protein subunit beta UniProt ID: P49177
- ROS [cytosol]: symbol S_10; initial 0; levels 0-1. Represents reactive oxygen intermediaries/species.
- KOUT [cytosol]: symbol S_11; initial 0; levels 0-1. K+ efflux through slowly activating outwardly-rectifying K+ channels at the plasma membrane [1].
- RCN1 [cytosol]: symbol S_12; initial 0; levels 0-1. Serine/threonine-protein phosphatase 2A regulatory subunit A alpha isoform [Arabidopsis thaliana (thale cress)]
- OST1 [cytosol]: symbol S_13; initial 0; levels 0-1. Protein Kinase Open Stomata 1 UniProt ID: Q940H6 Gene Name: OST1
- InsP6 [cytosol]: symbol S_14; initial 0; levels 0-1. Inositol hexaphosphate PubChem ID:
- CaIM [cytosol]: symbol S_16; initial 0; levels 0-1. Represents Ca2+ influx across the plasma membrane [1].
- ADPRc [cytosol]: symbol S_17; initial 0; levels 0-1. ADP Ribose Cyclase (Homo sapiens) UniProt ID: P28907 Gene Name: CD38 Gene ID: 952
- ABI1 [cytosol]: symbol S_18; initial 0; levels 0-1. Represents two protein phosphatases [1]: Protein Phosphatase 2C
- KEV [cytosol]: symbol S_19; initial 0; levels 0-1. K+ efflux from the vacuole to the cytosol  [1].
- Atrboh [cytosol]: symbol S_20; initial 0; levels 0-1. NADPH oxidase respiratory burst oxidase UniProt ID: O48538
- PLD [cytosol]: symbol S_21; initial 0; levels 0-1. Uniprot ID: Q13393 Uniprot ID: O14939 Uniprot ID: Q8N7P1 Uniprot ID: Q8IV08
- ROP10 [cytosol]: symbol S_22; initial 0; levels 0-1. Rac-like GTP-binding protein ARAC8 [Arabidopsis thaliana(thale cress)] UniProt ID: Q9SU67
- NO [cytosol]: symbol S_23; initial 0; levels 0-1. Nitric Oxide PubChem ID: 145068 Mole
- Depolar [cytosol]: symbol S_24; initial 0; levels 0-1. Plasma membrane depolarization [1].
- NOS [cytosol]: symbol S_25; initial 0; levels 0-1
- S1P [cytosol]: symbol S_26; initial 0; levels 0-1. Sphingosine-1-phosphate PubChem ID: 5283560
- InsPK [cytosol]: symbol S_27; initial 0; levels 0-1. Inositol polyphosphate multikinase alpha UniProt ID: Q9LY23
- Ca2_ATPase [cytosol]: symbol S_28; initial 0; levels 0-1. Represents Ca2+ and Ca2+/H+ antiporters responsible for Ca2+ efflux at the plasma membrane [1]. Includes: Calcium-transporting ATPase 1 UniProt ID: Q37145 Gene Name: ACA1
- SphK [cytosol]: symbol S_29; initial 0; levels 0-1. Sphingosine Kinase UniProt ID: Q9NYA1 Gene Name: SPHK1 Gene
- PEPC [cytosol]: symbol S_30; initial 0; levels 0-1. Phosphoenolpyruvate carboxylase UniProt ID: Q9MAH0 Gene Name: PPC1